H+-transporting ATPase
KEGG ortholog K01535
Symbol: PMA1, PMA2
EC: 7.1.2.1

[Pathways]
- Oxidative phosphorylation (map00190)
- Metabolic pathways (map01100)
- Plant hormone signal transduction (map04075)

[Functional classification]
- Enzymes > 7. Translocases > 7.1  Catalysing the translocation of protons > 7.1.2  Linked to the hydrolysis of a nucleoside triphosphate > 7.1.2.1  P-type H+-exporting transporter

[Genes in model organisms]
- Saccharomyces cerevisiae (budding yeast): PMA1, PMA2
- Arabidopsis thaliana (thale cress): AHA10, HA9, HA6, HA1, HA5, HA8, HA4, HA7, AT4G11730, HA2, HA3, HA11
- Schizosaccharomyces pombe (fission yeast): pma2, pma1
- Oryza sativa japonica (Japanese rice): 107276159, 4331015, 4331281, 4331853, 4333770, a7, 4338405, 4340312, 4342621, 4345039, 4350530, 4352910

[Cross-references]
- COG: COG0474
- GO: 0008553
- TC: 3.A.3.3

[References]
- Serrano R et al. Yeast plasma membrane ATPase is essential for growth and has homology with (Na+ + K+), K+- and Ca2+-ATPases. Nature 319:689-93 (1986) PMID:3005867
